# Condensin II

Organism: Homo sapiens
Source: CORUM
Cell line: HeLa cells
Purification: anti bait coimmunoprecipitation
Reference: PMID 14532007

Subunits (5):
- SMC2 (structural maintenance of chromosomes 2): Structural maintenance of chromosomes protein 2
- NCAPD3 (non-SMC condensin II complex subunit D3): Condensin-2 complex subunit D3
- NCAPG2 (non-SMC condensin II complex subunit G2): Condensin-2 complex subunit G2
- SMC4 (structural maintenance of chromosomes 4): Structural maintenance of chromosomes protein 4
- NCAPH2 (non-SMC condensin II complex subunit H2): Condensin-2 complex subunit H2

Functions: mitotic cell cycle; nucleus; chromosome condensation; chromosome organization
